Pathway figure: Vitamin D pathway and sites of interaction with dietary factors
Paper: Diet, Genetics, and Disease: A Focus on the Middle East and North Africa Region. Akl C. Fahed, et al. J Nutr Metab. 2012;2012:109037. PMC3321453, F6
Candidate Homo sapiens genes, from OCR of the figure and alias matching: PTH, VDR, CYP24A1

Caption: Vitamin D pathway and sites of interaction with dietary factors. Cutaneous or dietary vitamin D is hydroxylated in the liver to form 25-hydroxyvitamin D (1,2) and in the kidney to form 1α,25-dihydroxyvitamin D (3). 1α,25-dihydroxyvitamin D binds to VDR (4), the 1α,25-dihydroxyvitamin D ligand promotes VDR-RXR heterodimerization (5), and the complex binds to VDRE to mediate transcriptional regulation of target genes (6). The concept of gene-diet interaction is described in the vitamin D pathway by the different polymorphisms in the VDR gene (a) and the dietary regulation of CYP24A1 enzyme (b).
